LINC00323 (Homo sapiens): relations recorded in Comparative Toxicogenomics Database

LINC00323 is affected by aflatoxin B1 [PMID 27153756]; benzo[a]pyrene [PMID 27901495]; dioxygen [PMID 26516004]; nickel atom [PMID 25583101].